plcd1b, phospholipase C, delta 1b (Danio rerio)

Lipid-related gene in the LIPID MAPS Proteome Database (LMP011608). Gene ID 337489. UniProt Q7ZU40.

Synonyms: Plcd1; fj78d10; zgc:55868; wu:fj78d10
Catalytic Activity: 1-phosphatidyl-1D-myo-inositol 4,5- bisphosphate + H(2)O = 1D-myo-inositol 1,4,5-trisphosphate + diacylglycerol.
Similarity: Contains 1 C2 domain.
Similarity: Contains 1 PH domain.
Similarity: Contains 1 PI-PLC X-box domain.
Similarity: Contains 1 PI-PLC Y-box domain.
Similarity: Contains C2 domain.
Similarity: Contains Cdomain.
Similarity: Contains PH domain.
Similarity: Contains PI-PLC X-box domain.
Similarity: Contains PI-PLC Y-box domain.
GO function: calcium ion binding (IEA); phosphatidylinositol phospholipase C activity (IEA); signal transducer activity (IEA)
GO process: intracellular signal transduction (IEA); lipid catabolic process (IEA)
Domains: 1-phosphatidylinositol 4,5-bisphosphate phosphodiesterase delta-1; C2 domain; EF-Hand 1, calcium-binding site; EF-hand domain; EF-hand domain pair; PLC-like phosphodiesterase, TIM beta/alpha-barrel domain; Phosphoinositide phospholipase C family; Phospholipase C, phosphatidylinositol-specific , X domain; Phospholipase C, phosphatidylinositol-specific, Y domain; Phospholipase C, phosphoinositol-specific, EF-hand-like; Pleckstrin homology domain; Pleckstrin homology-like domain